CORT118335
Mus musculus, Comparative Toxicogenomics Database, MeSH C000606526

CORT118335 affects the activity of protein:
- Nr3c1 (PMID 30321321)

Effects on cell and tissue processes:
- CORT118335 affects regulation of lipid metabolic process, in Liver (PMID 30321321)
- CORT118335 affects regulation of very-low-density lipoprotein particle remodeling, in Liver (PMID 30321321)
